MNXR202000: reaction in the MetaNetX namespace

Reaction: spermidine (MNXM124) + ATP (MNXM3) + L-glutamate (MNXM741173) = gamma-L-glutamylspermidine (MNXM1378064) + H(+) (MNXM1) + ADP (MNXM40333) + phosphate (MNXM9)
Mass and charge balanced.
Compounds:
- spermidine (MNXM124; chebi:57834), C7H22N3, charge 3, SMILES [NH3+]CCCC[NH2+]CCC[NH3+]
- ATP (MNXM3; chebi:30616), C10H12N5O13P3, charge -4, SMILES NC1=NC=NC2=C1N=CN2[C@@H]1O[C@H](COP(=O)([O-])OP(=O)([O-])OP(=O)([O-])[O-])[C@@H](O)[C@H]1O
- L-glutamate (MNXM741173; chebi:29985), C5H8NO4, charge -1, SMILES [NH3+][C@@H](CCC(=O)[O-])C(=O)[O-]
- gamma-L-glutamylspermidine (MNXM1378064; chebi:193051), C12H28N4O3, charge 2, SMILES [NH3+]CCC[NH2+]CCCCNC(=O)CC[C@H]([NH3+])C(=O)[O-]
- H(+) (MNXM1; mnx:PROTON), H, charge 1, SMILES [H+]
- ADP (MNXM40333; chebi:456216), C10H12N5O10P2, charge -3, SMILES NC1=NC=NC2=C1N=CN2[C@@H]1O[C@H](COP(=O)([O-])OP(=O)([O-])[O-])[C@@H](O)[C@H]1O
- phosphate (MNXM9; chebi:43474), HO4P, charge -2, SMILES [H]OP(=O)([O-])[O-]

The same reaction in each source database:
- Rhea 73891: spermidine + L-glutamate + ATP = gamma-L-glutamylspermidine + ADP + phosphate + H(+)
